AMP biosynthesis via salvage pathway in Bacillus cereus (strain Q1)

Class: Purine metabolism

Sub-pathway: AMP from ADP
Step 1 of 1: Adenylate kinase, gene adk (BCQ_0144), UniProt B9IZL5, EC 2.7.4.3
  AMP + ATP = 2 ADP [RHEA:12973]
  Location: Cytoplasm
  Function: Catalyzes the reversible transfer of the terminal phosphate group between ATP and AMP. Plays an important role in cellular energy homeostasis and in adenine nucleotide metabolism.
  Evidence for the pathway: by sequence model

Sub-pathway: AMP from adenine
Step 1 of 1: Adenine phosphoribosyltransferase, gene apt (BCQ_4194), UniProt B9IYY2, EC 2.4.2.7
  AMP + diphosphate = 5-phospho-alpha-D-ribose 1-diphosphate + adenine [RHEA:16609]
  Location: Cytoplasm
  Function: Catalyzes a salvage reaction resulting in the formation of AMP, that is energically less costly than de novo synthesis.
  Evidence for the pathway: by sequence model
